Pathway: galactose metabolism
Organism: Streptococcus pneumoniae (strain Hungary19A-6)

Class: Carbohydrate metabolism

Member: Galactose-1-phosphate uridylyltransferase, gene galT (SPH_1968), UniProt B1I863, EC 2.7.7.12
  alpha-D-galactose 1-phosphate + UDP-alpha-D-glucose = alpha-D-glucose 1-phosphate + UDP-alpha-D-galactose [RHEA:13989]
  Location: Cytoplasm
  Evidence for the pathway: by sequence model
